# WWP2
Organism: Homo sapiens
Identifier: O00308
Protein name: NEDD4-like E3 ubiquitin-protein ligase WWP2

Regulation collected from pathway and interaction resources:
BIRC6+RPS27A complex activates WWP2 [SIGNOR; PMID 34199813]
BIRC6+UBA52 complex activates WWP2 [SIGNOR; PMID 34199813]
BIRC6+UBB complex activates WWP2 [SIGNOR; PMID 34199813]
BIRC6+UBC complex activates WWP2 [SIGNOR; PMID 34199813]
RPS27A+UBE2A complex activates WWP2 [SIGNOR; PMID 34199813]
RPS27A+UBE2B complex activates WWP2 [SIGNOR; PMID 34199813]
RPS27A+UBE2C complex activates WWP2 [SIGNOR; PMID 34199813]
RPS27A+UBE2D1 complex activates WWP2 [SIGNOR; PMID 34199813]
RPS27A+UBE2D2 complex activates WWP2 [SIGNOR; PMID 34199813]
RPS27A+UBE2D3 complex activates WWP2 [SIGNOR; PMID 34199813]
RPS27A+UBE2D4 complex activates WWP2 [SIGNOR; PMID 34199813]
RPS27A+UBE2E1 complex activates WWP2 [SIGNOR; PMID 34199813]
RPS27A+UBE2E2 complex activates WWP2 [SIGNOR; PMID 34199813]
RPS27A+UBE2E3 complex activates WWP2 [SIGNOR; PMID 34199813]
RPS27A+UBE2G1 complex activates WWP2 [SIGNOR; PMID 34199813]
RPS27A+UBE2G2 complex activates WWP2 [SIGNOR; PMID 34199813]
RPS27A+UBE2H complex activates WWP2 [SIGNOR; PMID 34199813]
RPS27A+UBE2I complex activates WWP2 [SIGNOR; PMID 34199813]
RPS27A+UBE2J1 complex activates WWP2 [SIGNOR; PMID 34199813]
RPS27A+UBE2J2 complex activates WWP2 [SIGNOR; PMID 34199813]
RPS27A+UBE2K complex activates WWP2 [SIGNOR; PMID 34199813]
RPS27A+UBE2L3 complex activates WWP2 [SIGNOR; PMID 34199813]
RPS27A+UBE2L5 complex activates WWP2 [SIGNOR; PMID 34199813]
RPS27A+UBE2L6 complex activates WWP2 [SIGNOR; PMID 34199813]
RPS27A+UBE2M complex activates WWP2 [SIGNOR; PMID 34199813]
RPS27A+UBE2N complex activates WWP2 [SIGNOR; PMID 34199813]
RPS27A+UBE2NL complex activates WWP2 [SIGNOR; PMID 34199813]
RPS27A+UBE2Q1 complex activates WWP2 [SIGNOR; PMID 34199813]
RPS27A+UBE2Q2 complex activates WWP2 [SIGNOR; PMID 34199813]
RPS27A+UBE2R2 complex activates WWP2 [SIGNOR; PMID 34199813]
RPS27A+UBE2S complex activates WWP2 [SIGNOR; PMID 34199813]
RPS27A+UBE2T complex activates WWP2 [SIGNOR; PMID 34199813]
RPS27A+UBE2U complex activates WWP2 [SIGNOR; PMID 34199813]
RPS27A+UBE2V1 complex activates WWP2 [SIGNOR; PMID 34199813]
RPS27A+UBE2V2 complex activates WWP2 [SIGNOR; PMID 34199813]
RPS27A+UBE2W complex activates WWP2 [SIGNOR; PMID 34199813]
RPS27A+UBE2Z complex activates WWP2 [SIGNOR; PMID 34199813]
TNK2 (Activated CDC42 kinase 1) activates WWP2 [SIGNOR; PMID 36773333]
UBA52+UBE2A complex activates WWP2 [SIGNOR; PMID 34199813]
UBA52+UBE2B complex activates WWP2 [SIGNOR; PMID 34199813]
UBA52+UBE2C complex activates WWP2 [SIGNOR; PMID 34199813]
UBA52+UBE2D1 complex activates WWP2 [SIGNOR; PMID 34199813]
UBA52+UBE2D2 complex activates WWP2 [SIGNOR; PMID 34199813]
UBA52+UBE2D3 complex activates WWP2 [SIGNOR; PMID 34199813]
UBA52+UBE2D4 complex activates WWP2 [SIGNOR; PMID 34199813]
UBA52+UBE2E1 complex activates WWP2 [SIGNOR; PMID 34199813]
UBA52+UBE2E2 complex activates WWP2 [SIGNOR; PMID 34199813]
UBA52+UBE2E3 complex activates WWP2 [SIGNOR; PMID 34199813]
UBA52+UBE2G1 complex activates WWP2 [SIGNOR; PMID 34199813]
UBA52+UBE2G2 complex activates WWP2 [SIGNOR; PMID 34199813]
UBA52+UBE2H complex activates WWP2 [SIGNOR; PMID 34199813]
UBA52+UBE2I complex activates WWP2 [SIGNOR; PMID 34199813]
UBA52+UBE2J1 complex activates WWP2 [SIGNOR; PMID 34199813]
UBA52+UBE2J2 complex activates WWP2 [SIGNOR; PMID 34199813]
UBA52+UBE2K complex activates WWP2 [SIGNOR; PMID 34199813]
UBA52+UBE2L3 complex activates WWP2 [SIGNOR; PMID 34199813]
UBA52+UBE2L5 complex activates WWP2 [SIGNOR; PMID 34199813]
UBA52+UBE2L6 complex activates WWP2 [SIGNOR; PMID 34199813]
UBA52+UBE2M complex activates WWP2 [SIGNOR; PMID 34199813]
UBA52+UBE2N complex activates WWP2 [SIGNOR; PMID 34199813]
UBA52+UBE2NL complex activates WWP2 [SIGNOR; PMID 34199813]
UBA52+UBE2Q1 complex activates WWP2 [SIGNOR; PMID 34199813]
UBA52+UBE2Q2 complex activates WWP2 [SIGNOR; PMID 34199813]
UBA52+UBE2R2 complex activates WWP2 [SIGNOR; PMID 34199813]
UBA52+UBE2S complex activates WWP2 [SIGNOR; PMID 34199813]
UBA52+UBE2T complex activates WWP2 [SIGNOR; PMID 34199813]
UBA52+UBE2U complex activates WWP2 [SIGNOR; PMID 34199813]
UBA52+UBE2V1 complex activates WWP2 [SIGNOR; PMID 34199813]
UBA52+UBE2V2 complex activates WWP2 [SIGNOR; PMID 34199813]
UBA52+UBE2W complex activates WWP2 [SIGNOR; PMID 34199813]
UBA52+UBE2Z complex activates WWP2 [SIGNOR; PMID 34199813]
UBB+UBE2A complex activates WWP2 [SIGNOR; PMID 34199813]
UBB+UBE2B complex activates WWP2 [SIGNOR; PMID 34199813]
UBB+UBE2C complex activates WWP2 [SIGNOR; PMID 34199813]
UBB+UBE2D1 complex activates WWP2 [SIGNOR; PMID 34199813]
UBB+UBE2D2 complex activates WWP2 [SIGNOR; PMID 34199813]
UBB+UBE2D3 complex activates WWP2 [SIGNOR; PMID 34199813]
UBB+UBE2D4 complex activates WWP2 [SIGNOR; PMID 34199813]
UBB+UBE2E1 complex activates WWP2 [SIGNOR; PMID 34199813]
UBB+UBE2E2 complex activates WWP2 [SIGNOR; PMID 34199813]
UBB+UBE2E3 complex activates WWP2 [SIGNOR; PMID 34199813]
UBB+UBE2G1 complex activates WWP2 [SIGNOR; PMID 34199813]
UBB+UBE2G2 complex activates WWP2 [SIGNOR; PMID 34199813]
UBB+UBE2H complex activates WWP2 [SIGNOR; PMID 34199813]
UBB+UBE2I complex activates WWP2 [SIGNOR; PMID 34199813]
UBB+UBE2J1 complex activates WWP2 [SIGNOR; PMID 34199813]
UBB+UBE2J2 complex activates WWP2 [SIGNOR; PMID 34199813]
UBB+UBE2K complex activates WWP2 [SIGNOR; PMID 34199813]
UBB+UBE2L3 complex activates WWP2 [SIGNOR; PMID 34199813]
UBB+UBE2L5 complex activates WWP2 [SIGNOR; PMID 34199813]
UBB+UBE2L6 complex activates WWP2 [SIGNOR; PMID 34199813]
UBB+UBE2M complex activates WWP2 [SIGNOR; PMID 34199813]
UBB+UBE2N complex activates WWP2 [SIGNOR; PMID 34199813]
UBB+UBE2NL complex activates WWP2 [SIGNOR; PMID 34199813]
UBB+UBE2Q1 complex activates WWP2 [SIGNOR; PMID 34199813]
UBB+UBE2Q2 complex activates WWP2 [SIGNOR; PMID 34199813]
UBB+UBE2R2 complex activates WWP2 [SIGNOR; PMID 34199813]
UBB+UBE2S complex activates WWP2 [SIGNOR; PMID 34199813]
UBB+UBE2T complex activates WWP2 [SIGNOR; PMID 34199813]
UBB+UBE2U complex activates WWP2 [SIGNOR; PMID 34199813]
UBB+UBE2V1 complex activates WWP2 [SIGNOR; PMID 34199813]
UBB+UBE2V2 complex activates WWP2 [SIGNOR; PMID 34199813]
UBB+UBE2W complex activates WWP2 [SIGNOR; PMID 34199813]
UBB+UBE2Z complex activates WWP2 [SIGNOR; PMID 34199813]
UBC+UBE2A complex activates WWP2 [SIGNOR; PMID 34199813]
UBC+UBE2B complex activates WWP2 [SIGNOR; PMID 34199813]
UBC+UBE2C complex activates WWP2 [SIGNOR; PMID 34199813]
UBC+UBE2D1 complex activates WWP2 [SIGNOR; PMID 34199813]
UBC+UBE2D2 complex activates WWP2 [SIGNOR; PMID 34199813]
UBC+UBE2D3 complex activates WWP2 [SIGNOR; PMID 34199813]
UBC+UBE2D4 complex activates WWP2 [SIGNOR; PMID 34199813]
UBC+UBE2E1 complex activates WWP2 [SIGNOR; PMID 34199813]
UBC+UBE2E2 complex activates WWP2 [SIGNOR; PMID 34199813]
UBC+UBE2E3 complex activates WWP2 [SIGNOR; PMID 34199813]
UBC+UBE2G1 complex activates WWP2 [SIGNOR; PMID 34199813]
UBC+UBE2G2 complex activates WWP2 [SIGNOR; PMID 34199813]
UBC+UBE2H complex activates WWP2 [SIGNOR; PMID 34199813]
UBC+UBE2I complex activates WWP2 [SIGNOR; PMID 34199813]
UBC+UBE2J1 complex activates WWP2 [SIGNOR; PMID 34199813]
UBC+UBE2J2 complex activates WWP2 [SIGNOR; PMID 34199813]
UBC+UBE2K complex activates WWP2 [SIGNOR; PMID 34199813]
UBC+UBE2L3 complex activates WWP2 [SIGNOR; PMID 34199813]
UBC+UBE2L5 complex activates WWP2 [SIGNOR; PMID 34199813]
UBC+UBE2L6 complex activates WWP2 [SIGNOR; PMID 34199813]
UBC+UBE2M complex activates WWP2 [SIGNOR; PMID 34199813]
UBC+UBE2N complex activates WWP2 [SIGNOR; PMID 34199813]
UBC+UBE2NL complex activates WWP2 [SIGNOR; PMID 34199813]
UBC+UBE2Q1 complex activates WWP2 [SIGNOR; PMID 34199813]
UBC+UBE2Q2 complex activates WWP2 [SIGNOR; PMID 34199813]
UBC+UBE2R2 complex activates WWP2 [SIGNOR; PMID 34199813]
UBC+UBE2S complex activates WWP2 [SIGNOR; PMID 34199813]
UBC+UBE2T complex activates WWP2 [SIGNOR; PMID 34199813]
UBC+UBE2U complex activates WWP2 [SIGNOR; PMID 34199813]
UBC+UBE2V1 complex activates WWP2 [SIGNOR; PMID 34199813]
UBC+UBE2V2 complex activates WWP2 [SIGNOR; PMID 34199813]
UBC+UBE2W complex activates WWP2 [SIGNOR; PMID 34199813]
UBC+UBE2Z complex activates WWP2 [SIGNOR; PMID 34199813]
Signalling regulators without a cited paper, each acts on WWP2: FASTK, TGFBR1 [PhosphoPoint]
Binding partners, no direction known: ARRDC1 [HINT, HuRI, IntAct, Lit-BM-17; PMID 21191027, 23236378, 33961781, 38270169, 32296183, 22315426, 26186194]; ARRDC3 [HINT, HuRI, IntAct, Lit-BM-17; PMID 23236378, 32296183, 26490116]; ATN1 [HINT, HPRD, SPIKE; PMID 9647693, 16713569]; CPSF6 [HINT, HPRD, IntAct, SPIKE; PMID 33961781, 35271311, 16189514, 16713569]; DIDO1 [HPRD, SPIKE; PMID 16189514, 16713569]; ENTREP1 [HINT, IntAct; PMID 33961781, 34927784, 29892012, 31515488]; EWSR1 [HPRD, SPIKE; PMID 16189514, 16713569]; HNRNPUL1 [HuRI, IntAct; PMID 21516116, 25416956, 29892012, 31515488, 32296183]; PDLIM7 [HPRD, IntAct, SPIKE; PMID 16189514, 25416956, 29892012, 31515488, 16713569]; RNF11 [HPRD, IntAct, SPIKE; PMID 15231748, 32814053, 16713569]; SCNN1A [HPRD, SPIKE; PMID 12167593, 16713569]; SCNN1B [HINT, HPRD, Lit-BM-17, SPIKE; PMID 11244092, 12167593, 16713569]; SCNN1G [HPRD, SPIKE; PMID 12167593, 16713569]; SF1 [HPRD, SPIKE; PMID 16189514, 16713569]; SMAD2 [HINT, InnateDB, IntAct; PMID 21258410, 18729074]; SMAD3 [HINT, InnateDB, IntAct; PMID 21258410, 23938591, 25910212, 18729074]; SMAD7 [BioGRID, HINT; PMID 31546607, 21258410]; SMARCD1 [HINT, HuRI, IntAct; PMID 33961781, 32296183]; TRAF4 [HuRI, IntAct; PMID 21516116, 25416956, 32296183]; UBE2D3 [BioGRID, HINT; PMID 33484499, 23644597, 25266661, 25723849, 33107021, 34732716, 35331737]; UBE2E3 [HINT, HuRI; PMID 22496338]; USP7 [HPRD, Lit-BM-17, SPIKE; PMID 16713569, 25071155]; VASP [HPRD, SPIKE; PMID 16189514, 16713569]; VPS37C [HuRI, IntAct; PMID 25416956, 32296183]; WBP1 [HPRD, SPIKE; PMID 9169421, 16713569]

Intercellular roles and location: intracellular